Pathway figure: Whole Transcriptome Analysis of Differentially Expressed Genes in Cultured Nile Tilapia (O. niloticus) Subjected to Chronic Stress Reveals Signaling Pathways Associated with Depressed Growth
Paper: Whole Transcriptome Analysis of Differentially Expressed Genes in Cultured Nile Tilapia (O. niloticus) Subjected to Chronic Stress Reveals Signaling Pathways Associated with Depressed Growth. John Gitau Mwaura, et al. Genes (Basel). 2023 Apr;14(4):795. PMC10137778, F10

Caption: Fatty acid degradation pathway showing the pathway terms that are enriched in ammonia treatment. The color shades refer to the extent of up-regulation.
